(3R)-hydroxytetracosanoyl-CoA = (2E)-tetracosenoyl-CoA + H2O
Rhea reaction RHEA:39199

Left side:
- (3R)-hydroxytetracosanoyl-CoA [(3R)-3-hydroxytetracosanoyl-CoA(4−)]: CHEBI:76377; formula C45H78N7O18P3S, charge -4; SMILES CCCCCCCCCCCCCCCCCCCCC[C@@H](O)CC(=O)SCCNC(=O)CCNC(=O)[C@H](O)C(C)(C)COP(=O)([O-])OP(=O)([O-])OC[C@H]1O[C@@H](n2cnc3c(N)ncnc32)[C@H](O)[C@@H]1OP(=O)([O-])[O-]
Right side:
- (2E)-tetracosenoyl-CoA [trans-2-tetracosenoyl-CoA(4−)]: CHEBI:74693; formula C45H76N7O17P3S, charge -4; SMILES CCCCCCCCCCCCCCCCCCCCC/C=C/C(=O)SCCNC(=O)CCNC(=O)[C@H](O)C(C)(C)COP(=O)([O-])OP(=O)([O-])OC[C@H]1O[C@@H](n2cnc3c(N)ncnc32)[C@H](O)[C@@H]1OP(=O)([O-])[O-]
- H2O [water]: CHEBI:15377; formula H2O, charge 0; SMILES O
Reaction SMILES (left to right): CCCCCCCCCCCCCCCCCCCCC[C@@H](O)CC(=O)SCCNC(=O)CCNC(=O)[C@H](O)C(C)(C)COP(=O)([O-])OP(=O)([O-])OC[C@H]1O[C@@H](N2C=NC3=C2N=CN=C3N)[C@H](O)[C@@H]1OP(=O)([O-])[O-]>>CCCCCCCCCCCCCCCCCCCCC/C=C/C(=O)SCCNC(=O)CCNC(=O)[C@H](O)C(C)(C)COP(=O)([O-])OP(=O)([O-])OC[C@H]1O[C@@H](N2C=NC3=C2N=CN=C3N)[C@H](O)[C@@H]1OP(=O)([O-])[O-].[H]O[H]
Status: approved, chemically balanced.
Gene Ontology function: GO:0102158 very-long-chain (3R)-3-hydroxyacyl-CoA dehydratase activity
Specific form of: a very-long-chain (3R)-3-hydroxyacyl-CoA = a very-long-chain (2E)-enoyl-CoA + H2O (RHEA:45812)

Enzymes curated in Swiss-Prot (12 proteins, 8 organisms):
- Homo sapiens (Human): HACD1, Very-long-chain (3R)-3-hydroxyacyl-CoA dehydratase 1 (B0YJ81; physiological direction left-to-right; experimental; PMID:18554506); HSD17B4, Peroxisomal multifunctional enzyme type 2 (P51659; physiological direction right-to-left; curator inference; PMID:11734571, PMID:9482850); HACD2, Very-long-chain (3R)-3-hydroxyacyl-CoA dehydratase 2 (Q6Y1H2; physiological direction left-to-right; experimental; PMID:18554506)
- Saccharomyces cerevisiae (strain ATCC 204508 / S288c) (Baker's yeast): PHS1, Very-long-chain (3R)-3-hydroxyacyl-CoA dehydratase PHS1 (P40857; physiological direction left-to-right; experimental; PMID:17719544)
- Bos taurus (Bovine): HACD2, Very-long-chain (3R)-3-hydroxyacyl-CoA dehydratase 2 (Q2KIP8; physiological direction left-to-right; by similarity)
- Canis lupus familiaris (Dog) (Canis familiaris): HACD1, Very-long-chain (3R)-3-hydroxyacyl-CoA dehydratase 1 (Q4W1W1; physiological direction left-to-right; by similarity)
- Mus musculus (Mouse): Hsd17b4, Peroxisomal multifunctional enzyme type 2 (P51660; physiological direction right-to-left; by similarity); Hacd2, Very-long-chain (3R)-3-hydroxyacyl-CoA dehydratase 2 (Q9D3B1; physiological direction left-to-right; by similarity); Hacd1, Very-long-chain (3R)-3-hydroxyacyl-CoA dehydratase 1 (Q9QY80; physiological direction left-to-right; by similarity)
- Ovis aries (Sheep): HACD1, Very-long-chain (3R)-3-hydroxyacyl-CoA dehydratase 1 (Q9N1R5; physiological direction left-to-right; by similarity)
- Pongo abelii (Sumatran orangutan) (Pongo pygmaeus abelii): HACD2, Very-long-chain (3R)-3-hydroxyacyl-CoA dehydratase 2 (Q5RBK3; physiological direction left-to-right; by similarity)
- Rattus norvegicus (Rat): Hsd17b4, Peroxisomal multifunctional enzyme type 2 (P97852; physiological direction right-to-left; by similarity)

Literature: PMID:18554506
